EC 2.4.1.348: N-acetyl-alpha-D-glucosaminyl-diphospho-ditrans,octacis-undecaprenol 3-alpha-mannosyltransferase (BRENDA)
Synonyms: WbdC
MetaCyc pathways: Escherichia coli serotype O:8 O antigen biosynthesis; Escherichia coli serotype O:9 O antigen biosynthesis; Escherichia coli serotype O:9a O antigen biosynthesis

Protein:
- Escherichia coli, Escherichia coli CWG634, Escherichia coli CWG636 [Greenfield 2012a, Greenfield 2012b, Kido 1998]

Natural substrates and products:
- GDP-alpha-D-mannose + N-acetyl-alpha-D-glucosaminyl-diphospho-ditrans,octacis-undecaprenol -> GDP + alpha-D-mannosyl-(1->3)-N-acetyl-alpha-D-glucosaminyl-diphospho-ditrans,octacis-undecaprenol; Escherichia coli, Escherichia coli CWG636, Escherichia coli CWG634 [Greenfield 2012a, Greenfield 2012b, Kido 1998]

Localisation:
- membrane; Escherichia coli [Kido 1998]

Variants:
- E275A (the mutant shows a drastic reduction in activity); Escherichia coli [Greenfield 2012b]
- E283A (the mutant shows about wild type activity); Escherichia coli [Greenfield 2012b]

Cloning:
- expressed in Escherichia coli Top10 cells; Escherichia coli [Greenfield 2012a]

Purification:
- amylose resin column chromatography; Escherichia coli [Greenfield 2012a]

Names used:
- WbdC; Escherichia coli [Greenfield 2012a, Greenfield 2012b, Kido 1998]

References:
[Greenfield 2012a] Greenfield, L.; Richards, M.; Li, J.; Wakarchuk, W.; Lowary, T.; Whitfield, C. Biosynthesis of the polymannose lipopolysaccharide O-antigens from Escherichia coli serotypes O8 and O9a requires a unique combination of single- and multiple-active site mannosyltransferases (2012), J. Biol. Chem., 287, 35078-35091 .
[Greenfield 2012b] Greenfield, L.; Richards, M.; Vinogradov, E.; Wakarchuk, W.; Lowary, T.; Whitfield, C. Domain organization of the polymerizing mannosyltransferases involved in synthesis of the Escherichia coli O8 and O9a lipopolysaccharide O-antigens (2012), J. Biol. Chem., 287, 38135-38149 .
[Kido 1998] Kido, N.; Sugiyama, T.; Yokochi, T.; Kobayashi, H.; Okawa, Y. Synthesis of Escherichia coli O9a polysaccharide requires the participation of two domains of WbdA, a mannosyltransferase encoded within the wb gene cluster (1998), Mol. Microbiol., 27, 1213-1221 .